A KEGG ortholog group

Pathways:
  Two-component system (map02020)
  Quorum sensing (map02024)

Functional classification:
  KEGG Orthology (KO) > Brite Hierarchies > Protein families: signaling and cellular processes > Two-component system
  Two-component system > Other families > RpfC-RpfG (cell-to-cell signaling)

This ortholog is two-component system, response regulator RpfG.
KEGG ortholog K13815
Symbol: rpfG

Cross-references:
  COG: COG3437
  GO: 0000156

References:
  Ryan RP et al. Cell-cell signaling in Xanthomonas campestris involves an HD-GYP domain protein that functions in cyclic di-GMP turnover. Proc Natl Acad Sci U S A 103:6712-7 (2006) doi:10.1073/pnas.0600345103
  Chatterjee S et al. Living in two worlds: the plant and insect lifestyles of Xylella fastidiosa. Annu Rev Phytopathol 46:243-71 (2008) doi:10.1146/annurev.phyto.45.062806.094342
  Dow M. Diversification of the function of cell-to-cell signaling in regulation of virulence within plant pathogenic xanthomonads. Sci Signal 1:pe23 (2008) doi:10.1126/stke.121pe23
